Glycerol-3-phosphate transporter (gene SLC37A1, UniProt P57057, HMDBP11750, locus 21q22.3); also called G-3-P transporter, Glycerol-3-phosphate permease, Solute carrier family 37 member 1, G-3-P permease

Organism: Homo sapiens

Gene Ontology
Biological process: carbohydrate transport; transmembrane transport
Cellular component: integral to membrane
Molecular function: transporter activity